One subsystem of iAM_Pk459, a genome-scale metabolic model of Plasmodium knowlesi strain H: 1 reaction and 5 genes.
The model file names no subsystems; reactions are grouped by the subsystem or pathway that their identifiers have in BiGG, VMH, KEGG or MetaCyc, so a group may be only a fragment of its pathway.

1. Hydrogen peroxide reductase (thioredoxin), EC 1.11.1.15, 1.11.1.16
   Hydrogen peroxide + Reduced thioredoxin ⇌ 2 H2O + Oxidized thioredoxin  (cytosol)
   Genes: (PKNH_1234400 or PKNH_1312100) and (((PKNH_0116700 or PKNH_1243400) and PKNH_1224600) or PKNH_1224600 or (PKNH_0116700 or PKNH_1243400))

Genes: PKNH_1234400, PKNH_1312100, PKNH_0116700, PKNH_1243400, PKNH_1224600

Subsystem: Cofactor and Prosthetic Group Metabolism